Reactions and enzymes of one metabolic pathway
1. (hydroxyamino)benzene = 2-aminophenol
   enzyme: (hydroxyamino)benzene mutase (EC 5.4.4.1)
   note: natural substrates
   ids: KEGG R05383; MetaCyc 5.4.4.1-RXN; BRENDA BR47588
2. N-phenylhydroxylamine + NADP+ = nitrosobenzene + NADPH + H+
   enzyme: nitrobenzene nitroreductase (EC 1.7.1.16); no enzyme assigned
   note: nitrobenzene nitroreductase, nbzA   the first step of two-step reaction (see R11744, R05400+R05401); natural substrates
   ids: KEGG R05400; MetaCyc RXN-18437; BRENDA BR52028
3. nitrosobenzene + NADP+ + H2O = nitrobenzene + NADPH + H+
   enzyme: no enzyme assigned; nitrobenzene nitroreductase (EC 1.7.1.16)
   note: nitrobenzene nitroreductase, nbzA   the second step of two-step reaction (see R11744, R05400+R05401); natural substrates
   ids: KEGG R05401; MetaCyc RXN-18436; BRENDA BR52029
Gene names in square brackets are Swiss-Prot proteins with that EC number.

Pathway: nitrobenzene degradation I (MetaCyc pathway; reactions matched in BKMS-react)